Organism: Mus musculus
Source: miRTarBase
Content: experimentally tested microRNA to target interactions; genes are those of the organism named

Repressed targets with strong evidence (3):
- Jag1 (jagged 1): Luciferase reporter assay, Western blotting, qRT-PCR (site UACUUGA); PMID 35222263
- Lef1 (lymphoid enhancer binding factor 1): Immunohistochemistry, Luciferase reporter assay, Microarray, qRT-PCR, Western blot (site UGUAAAAAGCCCAGCACUUGAAU); PMID 20807761
- mt-Co2 (cytochrome c oxidase II, mitochondrial): ChIP-seq, Luciferase reporter assay, qRT-PCR, Western blot; PMID 25907560

Weak evidence from HITS-CLIP, PMID 21258322 (7):
- Arfrp1 (ARF related protein 1)
- Cercam (cerebral endothelial cell adhesion molecule)
- Mrpl45 (mitochondrial ribosomal protein L45)
- Slc35d2 (solute carrier family 35, member D2)
- Slc7a1 (solute carrier family 7 (cationic amino acid transporter, y+ system), member 1)
- Sumf2 (sulfatase modifying factor 2)
- Zbtb9 (zinc finger and BTB domain containing 9)

Weak evidence from HITS-CLIP, PMID 23142080 (3):
- Kpna2 (karyopherin subunit alpha 2)
- Lhfpl3 (lipoma HMGIC fusion partner-like 3)
- Pten (phosphatase and tensin homolog)

Weak evidence from HITS-CLIP, PMID 25083871 (7):
Ddx17, Rgs17, Tecpr2, Ceacam18, Abca5, Nus1, Zfp563

microRNA: mmu-miR-26b-5p
